Using an Enzymatic Combinatorial Approach to Identify Novel Anticoagulant Heparan Sulfate Structures
Using an Enzymatic Combinatorial Approach to Identify Novel Anticoagulant Heparan Sulfate Structures. Jinghua Chen, et al. Chem Biol. ;14(9):986-993. PMC4809194, F1

Panel A shows the reactions catalyzed by HS biosynthetic enzymes. The reaction sites at each modification step are circled. The names and abbreviations for the saccharide units are displayed underneath the sugar unit. Panel B shows the steps involved in the synthesis of a library of HS-like polysaccharides. The enzymes used for each compound are shown in .
